Pathway figure: Ecdysteroid biosynthetic pathway
Paper: Stage-specific transcriptomic analysis reveals insights into the development, reproduction and biological function of allergens in the European house dust mite Dermatophagoides pteronyssinus. José Cristian Vidal-Quist, et al. BMC Genomics. 2025;26(NA). PMC12105342, F5

Caption: Ecdysteroid biosynthetic pathway. Canonic ecdysteroid hormone intermediates and bioactive 20E (highlighted in green) are depicted together with the names of Drosophila melanogaster genes encoding enzymes for their conversion: dib (disembodied), nvd (neverland), phtm (phantom), sad (shadow), shd (shade), spok (spookier), sro (shroud). Green arrows indicate biosynthesis and red arrow indicates inactivation. Dermatophagoides pteronyssinus (Dp) gene orthologs are shown in blue in brackets
